MNXR206479: reaction in the MetaNetX namespace

Reaction: PMF [side 1] + pravastatin glucuronide [side 1] = PMF [side 2] + pravastatin glucuronide [side 2]
Mass and charge balanced. Transport between compartments.
Compounds:
- PMF (MNXM01; mnx:PMF), H, charge 1, SMILES [H+]
- pravastatin glucuronide (MNXM1583025; vmhM:pvsgluc), C29H42NaO13, charge -1, SMILES CCC(C)C(=O)OC1CC(OC2OC(C(=O)[O-])C(O)C(O)C2O)C=C2C=CC(C)C(CCC(O)CC(O)CC(=O)[O-])C21.[Na+]

The same reaction in each source database:
- VMH PVSGLUCt2: h [extracellular] + pravastatin glucuronide [extracellular] => h [cytosol] + pravastatin glucuronide [cytosol]
- VMH PVSGLUCt2pp: h [periplasm] + pravastatin glucuronide [periplasm] => h [cytosol] + pravastatin glucuronide [cytosol]
